Relations of Homo sapiens DBH in Comparative Toxicogenomics Database, through Pathway Commons
Gene-to-gene relations here were derived automatically, often by joining two papers through a shared chemical. They need not mean that one gene acts on the other.

DBH has its expression controlled by CHRNA7 [PMID 17498763].
DBH is affected by 2-methylcholine [PMID 21179406]; 5-chloro-7-iodoquinolin-8-ol [PMID 33034664]; Aflatoxin B2 alpha [PMID 30157460]; L-dopa [PMID 501350]; N-methyl-4-phenylpyridinium [PMID 12710931]; Nicotine [PMID 17498763]; Resveratrol [PMID 23557933]; all-trans-retinoic acid [PMID 23724009]; atrazine [PMID 22378314]; benzo[a]pyrene [PMID 27901495]; bromocriptine [PMID 501350]; disulfiram [PMID 90468, 2742552, 3423903, 9072070, 16163519]; manganese(II) chloride [PMID 27913844]; methyllycaconitine [PMID 17498763]; paracetamol [PMID 29067470]; rotenone [PMID 29955902]; sarin [PMID 19522546]; tris(2-butoxyethyl) phosphate [PMID 29024780]; urethane [PMID 28818685]; valproic acid [PMID 25979313, 29154799].